Pathway: L-valine biosynthesis
Organism: Geobacillus sp. (strain WCH70)

Class: Amino-acid biosynthesis

Sub-pathway: L-valine from pyruvate
Step 2 of 4: Ketol-acid reductoisomerase (NADP(+)), gene ilvC (GWCH70_2594), UniProt C5D5M1, EC 1.1.1.86
  (2R)-2,3-dihydroxy-3-methylbutanoate + NADP(+) = (2S)-2-acetolactate + NADPH + H(+) [RHEA:22068]
  (2R,3R)-2,3-dihydroxy-3-methylpentanoate + NADP(+) = (S)-2-ethyl-2-hydroxy-3-oxobutanoate + NADPH + H(+) [RHEA:13493]
  Cofactors: Mg(2+)
  Function: Involved in the biosynthesis of branched-chain amino acids (BCAA). Catalyzes an alkyl-migration followed by a ketol-acid reduction of (S)-2-acetolactate (S2AL) to yield (R)-2,3-dihydroxy-isovalerate. In the isomerase reaction, S2AL is rearranged via a Mg-dependent methyl migration to produce 3-hydroxy-3-methyl-2-ketobutyrate (HMKB). In the reductase reaction, this 2-ketoacid undergoes a metal-dependent reduction by NADPH to yield (R)-2,3-dihydroxy-isovalerate.
  Evidence for the pathway: by sequence model
